MNXR200050: phospholipid-hydroperoxide glutathione peroxidase

Reaction: (15S)-hydroperoxy-(8Z,11Z,13E)-eicosatrienoate + H(+) + 2 glutathione = glutathione disulfide + 15(S)-HETrE + H2O
Mass and charge balanced.
Compounds:
- (15S)-hydroperoxy-(8Z,11Z,13E)-eicosatrienoate (MNXM1363643; chebi:144787), C20H33O4, charge -1, SMILES CCCCC[C@@H](/C=C/C=C\C/C=C\CCCCCCC(=O)[O-])OO
- H(+) (MNXM1; mnx:PROTON), H, charge 1, SMILES [H+]
- glutathione (MNXM490899; chebi:57925), C10H16N3O6S, charge -1, SMILES [NH3+][C@@H](CCC(=O)N[C@@H](CS)C(=O)NCC(=O)[O-])C(=O)[O-]
- glutathione disulfide (MNXM1371191; chebi:58297), C20H30N6O12S2, charge -2, SMILES [NH3+][C@@H](CCC(=O)N[C@@H](CSSC[C@H](NC(=O)CC[C@H]([NH3+])C(=O)[O-])C(=O)NCC(=O)[O-])C(=O)NCC(=O)[O-])C(=O)[O-]
- 15(S)-HETrE (MNXM33401; chebi:88348), C20H34O3, charge 0, SMILES CCCCC[C@H](O)/C=C/C=C\C/C=C\CCCCCCC(=O)O
- H2O (WATER; mnx:WATER), H2O, charge 0, SMILES [H]O[H]
EC numbers: 1.11.1.12 (phospholipid-hydroperoxide glutathione peroxidase)

The same reaction in each source database:
- MetaCyc RXN-23443: 15(S)-HpETrE + 2 glutathione => 15(S)-HETrE + H2O + glutathione disulfide
